Relations of Homo sapiens IDH3B in Recon X, through Pathway Commons
Pathway Commons derived these pairs by rule from the database's reactions. Any PMIDs belong to those reactions, and may not test the pair.

IDH3B catalyses a step that follows the step catalysed by ABCD1 [PMID 10601238, 14555658, 14598172]; ACO2 [PMID 1052766, 1946331, 4336621, 10419470, 10601238, 14555658 and 8 more]; ALDH1B1 [PMID 9866202, 10521434, 10601238, 14555658, 16489927]; ALDH2 [PMID 9866202, 10521434, 10601238, 14555658, 16489927]; ALDH3A2 [PMID 9866202, 10521434, 10601238, 14555658, 16489927]; ALDH7A1 [PMID 9866202, 10521434, 10601238, 14555658, 16489927]; ALDH9A1 [PMID 9866202, 10521434, 10601238, 14555658, 16489927]; QDPR [PMID 10601238, 14555658, 15263083, 16511074]; XDH [PMID 9866202, 10521434, 10601238, 14555658, 16489927, 18484410].
IDH3B catalyses a step that precedes the step catalysed by ABAT [PMID 4336621, 7721088, 7851425, 10407778, 10601238, 14555658 and 6 more]; ABCD1 [PMID 10601238, 14555658, 14598172]; ACO1 [PMID 8087205, 10601238, 14555658]; ACO2 [PMID 8087205, 10601238, 14555658]; ALDH4A1 [PMID 454616, 2088925, 10601238, 14555658, 15663181]; BCAT2 [PMID 4336621, 6933702, 9165094, 10601238, 11264579, 12269802 and 6 more]; DLD [PMID 1542694, 4336621, 10601238, 11477096, 14555658, 16737955 and 8 more]; DLST [PMID 1542694, 4336621, 10601238, 11477096, 14555658, 16737955 and 8 more]; FASN [PMID 4424886, 4441366, 5099217, 8329439, 10585886, 10601238 and 4 more]; GLUD2 [PMID 429360, 3368458, 4336621, 8207021, 10601238, 11903050 and 8 more]; GOT2 [PMID 754189, 1973834, 3346220, 4336621, 6930651, 7460273 and 12 more]; IDH1 [PMID 9866202, 10601238, 14555658, 16489927]; IDH2 [PMID 9866202, 10601238, 14555658, 16489927]; OAT [PMID 9514741, 10601238, 14555658]; OGDH [PMID 1542694, 4336621, 10601238, 11477096, 14555658, 16737955 and 8 more]; PDHX [PMID 1542694, 10601238, 14555658]; SLC25A11 [PMID 4336621, 4687397, 8597574, 10601238, 14555658, 14598172 and 8 more]; SLC25A21 [PMID 4336621, 10601238, 11083877, 14555658, 16737955, 17432878 and 3 more]; TAT [PMID 1973834, 10601238, 14555658].
IDH3B controls consumption of isocitrate(3-) [PMID 10601238, 14555658].
IDH3B controls production of 2-oxoglutarate(2-) [PMID 4336621, 10601238, 14555658, 16737955, 17432878, 18806796 and 2 more].
IDH3B is in a complex with IDH3A [PMID 14555658, 14681455, 28098230, 28139779]; IDH3G [PMID 14555658, 14681455, 28098230, 28139779].